Glycerol degradation via glycerol kinase pathway in Escherichia coli (strain UTI89 / UPEC)

Class: Polyol metabolism

Sub-pathway: glycerone phosphate from sn-glycerol 3-phosphate (anaerobic route)
Step 1 of 1: Anaerobic glycerol-3-phosphate dehydrogenase subunit B, gene glpB (UTI89_C2522), UniProt Q1R9H5, EC 1.1.5.3
  a quinone + sn-glycerol 3-phosphate = dihydroxyacetone phosphate + a quinol [RHEA:18977]
  Cofactors: FMN
  Evidence for the pathway: by sequence model
